Dieldrin
Bubalus bubalis, Comparative Toxicogenomics Database, MeSH D004026

Dieldrin affects the expression of mRNA:
- CYP19A1 (PMID 34688840)

Effects on cell and tissue processes:
- Dieldrin results in decreased cellular metabolic process, in Granulosa Cells, Cells, Cultured (PMID 34688840)
- Dieldrin affects estradiol secretion, in Granulosa Cells, Cells, Cultured (PMID 34688840)
- [Dieldrin affects estradiol secretion] which results in increased secretion of Estradiol, in Granulosa Cells, Cells, Cultured (PMID 34688840)
